Pathway figure: Abnormal sialylation and fucosylation of saliva glycoproteins: Characteristics of lung cancer-specific biomarkers
Paper: Abnormal sialylation and fucosylation of saliva glycoproteins: Characteristics of lung cancer-specific biomarkers. Ziyuan Gao, et al. Curr Res Pharmacol Drug Discov. 2022;3:100079. PMC8718573, F3
Candidate Homo sapiens genes, from OCR of the figure and alias matching: GAST, ENO2, CD33, MUC16, LTK, CD274, ANXA1, PCNA, EGFR, B2M, AGER, CALCA, EFNB2, PLAT, ERBB2, MUC1, ESR1, KIT, AFP, CCND1, WFDC2, LEP, ANGPT4, CHGA, MAGI3, TRPC6, IER3, MTOR
Candidate Mus musculus genes, from OCR of the figure and alias matching: Gast, Eno2, Cd33, Muc16, Ltk, Cd274, Anxa1, Pcna, Egfr, B2m, Ager, Calca, Efnb2, Plat, Erbb2, Muc1, Esr1, Kit, Afp, Ccnd1, Wfdc2, Lep, Angpt4, Chga, Magi3, Trpc6, Ier3, Mtor, ras, Pat

Caption: Molecular interactions and signal transduction between lung tissue-specific proteins and salivary protein biomarkers. (a) Gene interactions of typical cancer biomarkers and their carcinogenic drivers. Thirty-one genes were analyzed by the Pathway Commons (www.pathwaycommons.org). The gene interaction includes protein binding, expression levels, and protein modification. (b) The network of pathways containing 31 genes. Pathway analysis showed that EGFR, ERBB2, ESR1 and KIT may negatively regulate PI3K/AKT signal, and PI5P, PP2A and IER3 also modulate PI3K/AKT signal. Genes including AGER, ANXA1, CD274 and LEP can regulate T-cell proliferation. (c) The canonical signal pathway, which is initiated by surface growth factor and transduces surface signal to downstream effectors. Mutation or up-regulation of these oncogenic drivers can promote cell growth, survival, and tumor cell proliferation.
